EC 1.3.99.28: phytoene desaturase (neurosporene-forming) (BRENDA)
Synonyms: 3-step phytoene desaturase, CrtI, phytoene desaturase
MetaCyc pathways: neurosporene biosynthesis; okenone biosynthesis; spirilloxanthin and 2,2'-diketo-spirilloxanthin biosynthesis; trans-lycopene biosynthesis I
KEGG pathways: Biosynthesis of secondary metabolites; Carotenoid biosynthesis

Protein:
- Rubrivivax gelatinosus, Rubrivivax gelatinosus CGMCC 6086, Rhodobacter capsulatus, Cereibacter sphaeroides, Brevibacterium linens, Brevibacterium linens DSM 20426, Cereibacter sphaeroides KCTC 12085, Corynebacterium glutamicum, Corynebacterium glutamicum KCTC 1445, Rhodobacter capsulatus KCTC 2583, Rhodopirellula baltica, Rhodopirellula baltica DSM 10527 [Stickforth 2011, Raisig 1996, Wang 2001, Linden 1991, Song 2013]
- crtI (K7WPN7); Pantoea agglomerans, Pantoea agglomerans KCTC 2479 [Song 2013]
- crtI (P17054); Rhodobacter capsulatus, Rhodobacter capsulatus ATCC BAA-309, Rhodobacter capsulatus NBRC 16581, Rhodobacter capsulatus SB1003 [Bartley 1989, Ding 2019]
- crtI (P54980); Cereibacter sphaeroides, Cereibacter sphaeroides DSM 158 [Chi 2015]
- crtI (P54980) (Rhodobacter sphaeroides); Cereibacter sphaeroides, Cereibacter sphaeroides ATCC 17023, Cereibacter sphaeroides ATH 2.4.1., Cereibacter sphaeroides CCUG 31486, Cereibacter sphaeroides DSM 158, Cereibacter sphaeroides JCM 6121, Cereibacter sphaeroides LMG 2827, Cereibacter sphaeroides NBRC 12203, Cereibacter sphaeroides NCIMB 8253 [Ding 2019]
- G3FHJ1 (gene crtI); Cereibacter azotoformans, Cereibacter azotoformans CGMCC 6086 [Zhang 2012]

Reaction and mechanism:
- 15-cis-phytoene + 3 acceptor = all-trans-neurosporene + 3 reduced acceptor (overall reaction); Rhodobacter capsulatus [Raisig 1996]

Natural substrates and products:
- at higher concentrations, phytoene is the preferred substrate for CrtI, and neurosporene is produced as the major desaturation product. At lower phytoene concentrations, neurosporene can be further desaturated by CrtI to produce lycopene, EC 1.3.99.31; Cereibacter azotoformans, Cereibacter azotoformans CGMCC 6086 [Zhang 2012]
- the phytoene desaturase CrtI from Rubrivivax gelatinosus catalyzes simultaneously a three- and four-step desaturation producing both neurosporene and lycopene, determination of kinetic with the L208 modified desaturase and the specificities for phytoene and neurosporene as substrates, overview; Rubrivivax gelatinosus, Rubrivivax gelatinosus CGMCC 6086 [Stickforth 2011]
- 15-cis-phytoene + 3 acceptor -> all-trans-neurosporene + 3 reduced acceptor (involved in carotenoid biosynthesis); Rhodobacter capsulatus [Raisig 1996]
- 15-cis-phytoene + 3 acceptor -> all-trans-neurosporene + 3 reduced acceptor (the enzyme is involved in carotenoid biosynthesis); Cereibacter sphaeroides [Wang 2001]
- 15-cis-phytoene + acceptor -> all-trans-phytofluene + reduced acceptor; Cereibacter azotoformans, Cereibacter azotoformans CGMCC 6086, Rhodobacter capsulatus, Cereibacter sphaeroides, Rhodobacter capsulatus NBRC 16581, Cereibacter sphaeroides ATCC 17023, Cereibacter sphaeroides JCM 6121, Cereibacter sphaeroides CCUG 31486, Rhodobacter capsulatus ATCC BAA-309, Cereibacter sphaeroides LMG 2827, Cereibacter sphaeroides NBRC 12203, Cereibacter sphaeroides ATH 2.4.1., Rhodobacter capsulatus SB1003, Cereibacter sphaeroides DSM 158, Cereibacter sphaeroides NCIMB 8253 [Zhang 2012, Ding 2019]
- 15-cis-phytoene + acceptor -> all-trans-zeta-carotene + reduced acceptor; Cereibacter sphaeroides, Brevibacterium linens, Rhodobacter capsulatus, Corynebacterium glutamicum, Rhodopirellula baltica, Pantoea agglomerans, Rhodopirellula baltica DSM 10527, Rhodobacter capsulatus KCTC 2583, Cereibacter sphaeroides KCTC 12085, Corynebacterium glutamicum KCTC 1445, Pantoea agglomerans KCTC 2479, Brevibacterium linens DSM 20426 [Song 2013]
- 15-cis-phytoene + FAD -> all-trans-phytofluene + FADH2; Rubrivivax gelatinosus, Rubrivivax gelatinosus CGMCC 6086 [Stickforth 2011]
- all-trans-neurosporene + acceptor -> lycopene + reduced acceptor; Cereibacter azotoformans, Cereibacter azotoformans CGMCC 6086 [Zhang 2012]
- all-trans-neurosporene + FAD -> lycopene + FADH2; Rubrivivax gelatinosus, Rubrivivax gelatinosus CGMCC 6086 [Stickforth 2011]
- all-trans-phytofluene + acceptor -> all-trans-zeta-carotene + reduced acceptor; Cereibacter azotoformans, Cereibacter azotoformans CGMCC 6086, Rhodobacter capsulatus, Cereibacter sphaeroides, Rhodobacter capsulatus NBRC 16581, Cereibacter sphaeroides ATCC 17023, Cereibacter sphaeroides JCM 6121, Cereibacter sphaeroides CCUG 31486, Rhodobacter capsulatus ATCC BAA-309, Cereibacter sphaeroides LMG 2827, Cereibacter sphaeroides NBRC 12203, Cereibacter sphaeroides ATH 2.4.1., Rhodobacter capsulatus SB1003, Cereibacter sphaeroides DSM 158, Cereibacter sphaeroides NCIMB 8253 [Zhang 2012, Ding 2019]
- all-trans-phytofluene + FAD -> all-trans-zeta-carotene + FADH2; Rubrivivax gelatinosus [Stickforth 2011]
- all-trans-zeta-carotene + acceptor -> all-trans-neurosporene + reduced acceptor; Cereibacter sphaeroides, Brevibacterium linens, Rhodobacter capsulatus, Corynebacterium glutamicum, Rhodopirellula baltica, Pantoea agglomerans, Rhodopirellula baltica DSM 10527, Rhodobacter capsulatus KCTC 2583, Cereibacter sphaeroides KCTC 12085, Corynebacterium glutamicum KCTC 1445, Pantoea agglomerans KCTC 2479, Brevibacterium linens DSM 20426, Cereibacter azotoformans, Cereibacter azotoformans CGMCC 6086, Rhodobacter capsulatus NBRC 16581, Cereibacter sphaeroides ATCC 17023, Cereibacter sphaeroides JCM 6121, Cereibacter sphaeroides CCUG 31486, Rhodobacter capsulatus ATCC BAA-309, Cereibacter sphaeroides LMG 2827, Cereibacter sphaeroides NBRC 12203, Cereibacter sphaeroides ATH 2.4.1., Rhodobacter capsulatus SB1003, Cereibacter sphaeroides DSM 158, Cereibacter sphaeroides NCIMB 8253 [Song 2013, Zhang 2012, Ding 2019]
- all-trans-zeta-carotene + FAD -> all-trans-neurosporene + FADH2; Rubrivivax gelatinosus [Stickforth 2011]

Substrates and products:
- C30-diapophytoene is not a substrate; Rhodobacter capsulatus [Raisig 1996]
- 1,2-epoxyphytoene + acceptor -> 1,2-epoxyneurosporene + reduced acceptor; Rhodobacter capsulatus [Raisig 1996]
- 15-cis-phytoene + 3 acceptor -> all-trans-neurosporene + 3 reduced acceptor (intermediates are phytofluene and zeta-carotene. The proportion of all-trans versus cis isomers is about 20% for phytofluene, 46% for zeta-carotene, and 72% for neurosporene); Rhodobacter capsulatus [Raisig 1996]
- 15-cis-phytoene + 3 acceptor -> all-trans-neurosporene + 3 reduced acceptor (product: formation of all-trans-neurosporene and two cis-isomers); Rhodobacter capsulatus [Linden 1991]
- 15-cis-phytoene + acceptor -> all-trans-phytofluene + reduced acceptor; Rhodobacter capsulatus [Linden 1991]
- all-trans-phytofluene + 2 acceptor -> all-trans-neurosporene + 2 reduced acceptor; Rhodobacter capsulatus [Raisig 1996]
- all-trans-phytofluene + acceptor -> all-trans-zeta-carotene + reduced acceptor; Rhodobacter capsulatus [Linden 1991]
- all-trans-zeta-carotene + acceptor -> all-trans-neurosporene + reduced acceptor; Rhodobacter capsulatus [Raisig 1996, Linden 1991]
- phytoene + acceptor -> neurosporene + reduced acceptor; Cereibacter sphaeroides [Wang 2001]

Cofactors:
- NAD+, NADP+ or ATP have no positive effect; Rhodobacter capsulatus [Raisig 1996]
- FAD; Rubrivivax gelatinosus [Stickforth 2011]
- FAD (a low basal reaction is found in the absence of all coenzymes. Upon addition of FAD the activity is stimulated 5-fold. Km-value: 0.0049 mM); Rhodobacter capsulatus [Raisig 1996]

Inhibitors (-):
- Diphenylamine; Rhodobacter capsulatus [Raisig 1996]

IC50:
- 0.23 mM for Diphenylamine (pH 8.0, 30°C); Rhodobacter capsulatus [Raisig 1996]

KM:
- classical Michaelis-Menten kinetic model; Rhodobacter capsulatus, Cereibacter sphaeroides [Ding 2019]
- 0.0048 mM for 15-cis-phytoene (recombinant mutant L208F, pH 8.0, 28°C); Rubrivivax gelatinosus [Stickforth 2011]
- 0.0148 mM for 15-cis-phytoene (recombinant wild-type enzyme, pH 8.0, 28°C); Rubrivivax gelatinosus [Stickforth 2011]
- 0.0166 mM for all-trans-zeta-carotene (pH 8.0, 30°C); Rhodobacter capsulatus [Raisig 1996]
- 0.0171 mM for 15-cis-phytoene (recombinant mutant L208P, pH 8.0, 28°C); Rubrivivax gelatinosus [Stickforth 2011]
- 0.0331 mM for all-trans-neurosporene (recombinant wild-type enzyme, pH 8.0, 28°C); Rubrivivax gelatinosus [Stickforth 2011]
- 0.0333 mM for 15-cis-phytoene (pH 8.0, 30°C); Rhodobacter capsulatus [Raisig 1996]
- 0.0417 mM for all-trans-neurosporene (recombinant mutant L208P, pH 8.0, 28°C); Rubrivivax gelatinosus [Stickforth 2011]
- 0.0658 mM for all-trans-neurosporene (recombinant mutant L208F, pH 8.0, 28°C); Rubrivivax gelatinosus [Stickforth 2011]

Specific activity:
- 0.00029 µmol/min/mg (pH 8.0, 30°C); Rhodobacter capsulatus [Raisig 1996]

Function:
- Leu208 is exchanged in the neurosporene or lycopene-forming desaturase; Rubrivivax gelatinosus [Stickforth 2011]
- Rhodobacter azotoformans cntains a carotenogenesis gene cluster with an unusual organization and a phytoene desaturase catalyzing both three- and four-step desaturations. CrtI from Rhodobacter azotoformans CGMCC 6086 can produce three-step desaturated neurosporene and four-step desaturated lycopene as major products, see also EC 1.3.99.31, together with small amounts of five-step desaturated 3,4-didehydrolycopene, EC 1.3.99.30; Cereibacter azotoformans [Zhang 2012]
- comparison of the natural evolution and kinetic properties of selected CrtI enzymes expressed and assayed under standardised conditions. Potentially all CrtI enzymes can catalyse desaturation reactions that progress beyond the already observed end-products and the pattern of products formed originates from variations in the reaction rates rather than affinity constants; Rhodobacter capsulatus, Cereibacter sphaeroides [Ding 2019]
- evolution (homologous complementation of CrtI from Pantoea agglomerans with the Pantoea agglomerans carotenogenic module expressing CrtEPAG -CrtBPAG); Pantoea agglomerans [Song 2013]
- evolution (homologous complementation of CrtI from Pantoea agglomerans with the Pantoea agglomerans carotenogenic module expressing CrtEPAG-CrtBPAG); Cereibacter sphaeroides, Brevibacterium linens, Rhodobacter capsulatus, Corynebacterium glutamicum, Rhodopirellula baltica [Song 2013]
- evolution (the enzyme belongs to the CrtI family of enzymes, analysis of the phylogenetic tree of a subset of phytoene desaturases from the CrtI family, overview. Recombinant expression of eight codon optimized CrtI enzymes from different clades in a bacterial system reveals that three CrtI enzymes can catalyse up to six desaturations, forming tetradehydrolycopene. Existence of characteristic patterns of desaturated molecules associated with various CrtI clades. Variations in the reaction rates and binding constants can explain the various carotene patterns observed. Relationship between genetic and functional evolution of certain CrtI enzymes, overview); Rhodobacter capsulatus, Cereibacter sphaeroides [Ding 2019]
- metabolism (carotenoid biosynthesis starts with the symmetrical condensation of two geranylgeranyl diphosphate molecules, forming phytoene. A series of successive desaturation reactions convert phytoene into phytofluene, zeta-carotene, neurosporene, lycopene. These desaturation reactions can be accomplished by a single enzyme (poly-trans pathway) or through a cascade of different enzymes (poly-cis pathway). In algae and plants, four different enzymes are necessary to form the final product (all-trans-lycopene). The phytoene and the zeta-carotene desaturases (PDS and ZDS, respectively) add double bonds in the cis-conformation. ZISO (zeta-carotene isomerase) and CRTISO (prolycopene isomerase) convert the cis-carotenes into di-cis-zeta-carotene and all-trans-lycopene, respectively. By contrast to other phytoene desaturases, CrtI are versatile enzymes classified into four enzymatic subgroups (EC 1.3.99.28, EC 1.3.99.29, EC 1.3.99.30, and EC 1.3.99.31) based on the last product they presumably produce (from zeta-carotene to didehydrolycopene). Carotene diversity can be further expanded in later steps with the addition of one or two rings by lycopene cyclases, thereby producing an extensive variety of symmetrical or asymmetrical cyclised carotenes, such as beta-zeacarotene, dehydro-beta-carotene, gamma-carotene, beta-carotene, and the fungi-specific torulene. When expressed in heterologous hosts, CrtI enzymes exhibit distinct desaturation patterns, CrtI enzyme activities may depend on the experimental conditions and thus be inconsistent with the patterns generated in the natural host. CrtI from Rhodobacter sphaeroides produced neurosporene in vitro and in vivo); Cereibacter sphaeroides [Ding 2019]
- metabolism (carotenoid biosynthesis starts with the symmetrical condensation of two geranylgeranyl diphosphate molecules, forming phytoene. A series of successive desaturation reactions convert phytoene into phytofluene, zeta-carotene, neurosporene, lycopene. These desaturation reactions can be accomplished by a single enzyme (poly-trans pathway) or through a cascade of different enzymes (poly-cis pathway). In algae and plants, four different enzymes are necessary to form the final product (all-trans-lycopene). The phytoene and the zeta-carotene desaturases (PDS and ZDS, respectively) add double bonds in the cis-conformation. ZISO (zeta-carotene isomerase) and CRTISO (prolycopene isomerase) convert the cis-carotenes into di-cis-zeta-carotene and all-trans-lycopene, respectively. By contrast to other phytoene desaturases, CrtI are versatile enzymes classified into four enzymatic subgroups (EC 1.3.99.28, EC 1.3.99.29, EC 1.3.99.30, and EC 1.3.99.31) based on the last product they presumably produce (from zeta-carotene to didehydrolycopene). Carotene diversity can be further expanded in later steps with the addition of one or two rings by lycopene cyclases, thereby producing an extensive variety of symmetrical or asymmetrical cyclised carotenes, such as beta-zeacarotene, dehydro-beta-carotene, gamma-carotene, beta-carotene, and the fungi-specific torulene. When expressed in heterologous hosts, CrtI enzymes exhibit distinct desaturation patterns, CrtI enzyme activities may depend on the experimental conditions and thus be inconsistent with the patterns generated in the natural host. Rhodobacter capsulatus strain SB1003 also produces lycopene in vitro (cf. EC 1.3.99.31)); Rhodobacter capsulatus [Ding 2019]
- metabolism (the enzyme is a pathway branch point enzyme in the carotenoid pathway); Cereibacter sphaeroides, Brevibacterium linens, Rhodobacter capsulatus, Corynebacterium glutamicum, Rhodopirellula baltica [Song 2013]
- metabolism (the enzyme is a pathway branch point enzyme in the carotenoid pathway. Carotenoid pathways of Pantoea agglomerans wild-type and reconstructed pathways in Escherichia coli, overview); Pantoea agglomerans [Song 2013]
- physiological function (involved in carotenoid biosynthesis); Rhodobacter capsulatus, Cereibacter sphaeroides [Raisig 1996, Bartley 1989, Wang 2001]

Localisation:
- membrane; Rhodobacter capsulatus [Bartley 1989]

Variants:
- competition between lycopene cyclase and the phytoene desaturases modified the distribution between carotene intermediates when expressed in yeast in the context of the full beta-carotene production pathway; Rhodobacter capsulatus, Cereibacter sphaeroides [Ding 2019]
- directed evolution is used to change the product of Rhodobacter sphaeroides phytoene desaturase (crtI gene product), a neurosporene-producing enzyme, to lycopene. Two generations of random mutagenesis are performed, from which three positive mutants are isolated and sequenced. Site-directed mutagenesis is used to determine the effect of each amino acid change; Cereibacter sphaeroides [Wang 2001]
- functional complementation of heterogeneous phytoene desaturases (CrtIs) from 5 carotenogenic microorganisms, overview; Cereibacter sphaeroides, Brevibacterium linens, Rhodobacter capsulatus, Corynebacterium glutamicum, Rhodopirellula baltica, Pantoea agglomerans [Song 2013]
- F166I (mutation changes the product of phytoene desaturation from neurosporene to lycopene); Cereibacter sphaeroides [Wang 2001]
- H12Q (mutation has little effect on the product formation); Cereibacter sphaeroides [Wang 2001]
- L153P/L278P (site-directed mutagenesis, the mutant shows altered secondary structure and substrate desaturation level with increased lycopene production compared to the wild-type enzyme); Rubrivivax gelatinosus [Stickforth 2011]
- L208F (site-directed mutagenesis, the mutant shows altered secondary structure and substrate desaturation level with increased lycopene production compared to the wild-type enzyme); Rubrivivax gelatinosus [Stickforth 2011]
- L208P (site-directed mutagenesis, the mutant shows altered secondary structure compared to the wild-type enzyme); Rubrivivax gelatinosus [Stickforth 2011]
- M402T (mutation has a negative effect on percent lycopene production); Cereibacter sphaeroides [Wang 2001]
- T256M/D355G/L424P (site-directed mutagenesis, the mutant shows altered secondary structure and substrate desaturation level with increased lycopene production compared to the wild-type enzyme); Rubrivivax gelatinosus [Stickforth 2011]
- V68D (mutation changes the product of phytoene desaturation from neurosporene to lycopene); Cereibacter sphaeroides [Wang 2001]
- Y44C/D53G/P134L/V395A (site-directed mutagenesis, the mutant shows altered secondary structure and substrate desaturation level with increased lycopene production compared to the wild-type enzyme); Rubrivivax gelatinosus [Stickforth 2011]

Subunits:
- x * 57000, SDS-PAGE; Rhodobacter capsulatus [Raisig 1996]
- x * 57000, recombinant CrtI, SDS-PAGE; Cereibacter azotoformans [Zhang 2012]
- x * 60000, SDS-PAGE; Rhodobacter capsulatus [Bartley 1989]

Molecular weight:
- 57000 Da (x * 57000, SDS-PAGE); Rhodobacter capsulatus [Raisig 1996]
- 57000 Da (x * 57000, recombinant CrtI, SDS-PAGE); Cereibacter azotoformans [Zhang 2012]
- 60000 Da (x * 60000, SDS-PAGE); Rhodobacter capsulatus [Bartley 1989]

pH optimum:
- 7.9 (assay at); Cereibacter azotoformans [Zhang 2012]
- 8 (assay at); Rubrivivax gelatinosus [Stickforth 2011]

Temperature optimum:
- 28 °C (assay at); Rubrivivax gelatinosus [Stickforth 2011]
- 30 °C (assay at); Cereibacter azotoformans [Zhang 2012]

Cloning:
- expression in Escherichia coli; Rhodobacter capsulatus [Raisig 1996, Bartley 1989]
- gene crtI, cloning and expression of wild-type and mutant enzymes in Escherichia coli strain DH5alpha; Rubrivivax gelatinosus [Stickforth 2011]
- gene crtI, cloning of the crt gene cluster crtCDEF, expression of His-tagged enzyme in Escherichia coli strain BL21(DE3); Cereibacter azotoformans [Zhang 2012]
- gene crtI, phylogenetic tree, co-expression with 5 other enzymes of the carotenoid pathway from Pantoea agglomerans, i.e. IPP isomerase, FPP synthase, GGPP synthase, phytoene synthase, lycopene cyclase, beta-carotene hydrolase, and zeaxanthin glucosyltransferase, in Escherichia coli, functional complementation by CrtI of Brevibacterium linens, CGI, CrtI of Corynebacterium glutamicum, RSI, CrtI of Rhodobacter sphaeroides RCI, CrtI of Rhodobacter capsulatus, and RBI, CrtI of Rhodopirellula baltica, and the homologous complementation of CrtI from Pantoea agglomerans with the Pantoea agglomerans carotenogenic module expressing CrtEPAG -CrtBPAG; Cereibacter sphaeroides, Brevibacterium linens, Rhodobacter capsulatus, Corynebacterium glutamicum, Rhodopirellula baltica, Pantoea agglomerans [Song 2013]
- gene crtI, sequence comparisons and phylogenetic analysis, recombinant expression in Escherichia coli; Cereibacter sphaeroides [Ding 2019]
- sequence comparisons and phylogenetic analysis, recombinant expression in Escherichia coli; Rhodobacter capsulatus [Ding 2019]
- the phytoene desaturase gene, from Rhodobacter capsulatus is functionally complemented with a gene construct from Erwinia uredovora which encodes all enzymes responsible for formation of 15-cis phytoene in Escherichia coli; Rhodobacter capsulatus [Linden 1991]

Purification:
- His-tagged enzyme from Escherichia coli strain BL21(DE3) by nickel affinity chromatography; Cereibacter azotoformans [Zhang 2012]

Application:
- synthesis (swapping the native three-step CrtI for the four-step Pantoea agglomerans enzyme, EC 1.3.99.31, reroutes carotenoid biosynthesis and culminates in the production of 2,2'-diketo-spirilloxanthin under semi-aerobic conditions. Premature termination of this pathway by inactivating crtC or crtD produces strains with lycopene or rhodopin as major carotenoids. All of the spirilloxanthin series carotenoids are accepted by the assembly pathways for light-harvesting 2 complex and reaction centre-light-harvesting 1-PufX complexes); Cereibacter sphaeroides [Chi 2015]

Names used:
- 3-step phytoene desaturase; Rhodobacter capsulatus [Raisig 1996]
- CrtI; Rubrivivax gelatinosus, Rhodobacter capsulatus, Cereibacter sphaeroides, Cereibacter azotoformans [Stickforth 2011, Bartley 1989, Wang 2001, Zhang 2012, Chi 2015, Ding 2019]
- PDS; Rhodobacter capsulatus, Cereibacter sphaeroides [Ding 2019]
- phytoene desaturase; Rubrivivax gelatinosus, Cereibacter sphaeroides, Brevibacterium linens, Rhodobacter capsulatus, Corynebacterium glutamicum, Rhodopirellula baltica, Pantoea agglomerans, Cereibacter azotoformans [Stickforth 2011, Song 2013, Zhang 2012, Ding 2019]

References:
[Stickforth 2011] Stickforth, P.; Sandmann, G. Structural and kinetics properties of a mutated phytoene desaturase from Rubrivivax gelatinosus with modified product specificity (2011), Arch. Biochem. Biophys., 505, 118-122.
[Raisig 1996] Raisig, A.; Bartley, G.; Scolnik, P.; Sandmann, G. Purification in an active state and properties of the 3-step phytoene desaturase from Rhodobacter capsulatus overexpressed in Escherichia coli (1996), J. Biochem., 119, 559-564.
[Bartley 1989] Bartley, G.E.; Scolnik, P.A. Carotenoid biosynthesis in photosynthetic bacteria. Genetic characterization of the Rhodobacter capsulatus CrtI protein (1989), J. Biol. Chem., 264, 13109-13113.
[Wang 2001] Wang, C.W.; Liao, J.C. Alteration of product specificity of Rhodobacter sphaeroides phytoene desaturase by directed evolution (2001), J. Biol. Chem., 276, 41161-41164.
[Linden 1991] Linden, H.; Misawa, N.; Chamovitz, D.; Pecker, I.; Hirschberg, J.; Sandmann, G. Functional complementation in Escherichia coli of different phytoene desaturase genes and analysis of accumulated carotenes (1991), Z. Naturforsch. C, 46, 1045-1051.
[Song 2013] Song, G.H.; Kim, S.H.; Choi, B.H.; Han, S.J.; Lee, P.C. Heterologous carotenoid-biosynthetic enzymes: functional complementation and effects on carotenoid profiles in Escherichia coli (2013), Appl. Environ. Microbiol., 79, 610-618.
[Zhang 2012] Zhang, J.; Lu, L.; Yin, L.; Xie, S.; Xiao, M. Carotenogenesis gene cluster and phytoene desaturase catalyzing both three- and four-step desaturations from Rhodobacter azotoformans (2012), FEMS Microbiol. Lett., 333, 138-145.
[Chi 2015] Chi, S.C.; Mothersole, D.J.; Dilbeck, P.; Niedzwiedzki, D.M.; Zhang, H.; Qian, P.; Vasilev, C.; Grayson, K.J.; Jackson, P.J.; Martin, E.C.; Li, Y.; Holten, D.; Neil Hunter, C. Assembly of functional photosystem complexes in Rhodobacter sphaeroides incorporating carotenoids from the spirilloxanthin pathway (2015), Biochim. Biophys. Acta, 1847, 189-201 .
[Ding 2019] Ding, B.Y.; Niu, J.; Shang, F.; Yang, L.; Chang, T.Y.; Wang, J.J. Characterization of the geranylgeranyl diphosphate synthase gene in Acyrthosiphon pisum (Hemiptera Aphididae) and its association with carotenoid biosynthesis (2019), Front. Physiol., 10, 1398 .